Organism: Aspergillus niger CBS 513.88
Core enzymes: NR-PKS

Genes, in cluster order
- ktnA (An04g09510; CAK47958.1; 286 aa, +): methyltransferase KtnA
- kntB (An04g09520; CAK47959.1; 413 aa, -): methyltransferase KntB. EC 2.1.1.-
- kntB (An04g09530; CAK47960.1; 1663 aa, +): polyketide synthase KntB. EC 2.3.1.-
- ktnC (An04g09540; CAK47961.1; 534 aa, -): cytochrome P450 monooxygenase KtnC. EC 1.14.15.3
- ktnD (An04g09550; CAK47962.1; 608 aa, -): FAD-dependent monooxygenase KtnD. EC 1.14.13.-

References: PMID 22945023, doi:10.1002/anie.201203603

The cluster makes kotanin (FunBGCs FBGC00234).